Pathway figure: Schematic presentation of the oxidative stress influence on AMPK, NFE2L2, PGC-1 A, and autophagy pathway interactions in RPE
Paper: Mechanisms of mitochondrial dysfunction and their impact on age-related macular degeneration. Kai Kaarniranta, et al. Prog Retin Eye Res. ;79:100858-100858. PMC7650008, F7
Possible Homo sapiens genes, matched automatically to the figure's text: PRKAG2, PRKAA1, PRKAA2, PRKAB1, PRKAB2, PRKAG1, PRKAG3, PPARGC1A, NFE2L2, RPE

Caption: Schematic presentation of the oxidative stress influence on AMPK, NFE2L2, PGC-1 α, and autophagy pathway interactions in RPE. In response to oxidative stress, AMPK is phosphorylated, which subsequently phosphorylates NFEL2L and PGC-1α leading to their nuclear translocation and activation of genes that regulate mitochondrial biogenesis and antioxidant protein production. NFEL2L and PGC-1α also have a key role in the regulation of autophagy. Failure in AMPK –mediated signaling leads to disturbed proteostasis in RPE cells.
